A compound

Properties
- Formula: C3H6NO2R

Reactions
- this compound + 2-Oxoglutarate <=> Aromatic oxo acid + L-Glutamate (R03120, EC 2.6.1.57)
- this compound + Glyoxylate <=> Aromatic oxo acid + Glycine (R03121, EC 2.6.1.60)
- N-Acyl-aromatic-L-amino acid + H2O <=> this compound + Carboxylate (R10621, EC 3.5.1.114)

Name of this compound: Aromatic amino acid
KEGG compound C01021
Also called: Aromatic L-amino acid

Comment
- Generic compound in reaction hierarchy
- R = aromatic group

Cross-references
- PubChem: 4266
